leucine degradation

Organism: Saccharomyces cerevisiae S288C
Source: YeastPathways SGD 22.5

Steps:
1. L-leucine + 2-oxoglutarate <=> L-glutamate + 4-methyl-2-oxopentanoate (EC 2.6.1.6, 2.6.1.42; BRANCHED-CHAINAMINOTRANSFERLEU-RXN)
   enzyme: branched-chain amino acid transaminase, encoded by BAT2 (YJR148W); evidence: PMID 8798704, 10989445, 8702755
   enzyme: L-leucine:2-oxoglutarate aminotransferase, encoded by BAT1 (YHR208W); evidence: experimental, PMID 8798704, 8702755
2. reaction without a stored equation (RXN3O-4108)
3. reaction without a stored equation (RXN3O-4109)

Genes (10): BAT2, BAT1, ARO10, THI3, ADH1, ADH2, ADH3, ADH4, ADH5, SFA1

Identifier: PWY3O-4112
Synonyms: Ehrlich pathway
Pathway class: L-leucine Degradation
Evidence: experimental
References: PMID 12499363, 9341119, 9748245, 15933030, 10989420, 8798704, 10989445, 8702755, 9546164

Summary:
While Saccharomyces cerevisiae can use most amino acids as their sole nitrogen source, they can only use a few amino acids as a carbon source to support growth. This is in contrast to most eukaryotes and some fungi, which can metabolize amino acids completely, utilizing them as sole sources of carbon and nitrogen. S. cerevisiae degrade the branched-chain amino acids (leucine, iso-leucine, and valine) and the aromatic amino acids (tryptophan, phenylalanine, and tyrosine) via the Ehrlich pathway [PMID 10989420]. This pathway is comprised of the following steps: 1) deamination of the amino acid to the corresponding alpha-keto acid; 2) decarboxylation of the resulting alpha-keto acid to the respective aldehyde; and, 3) reduction of the aldehyde to form the corresponding long chain or complex alcohol, known as a fusel alcohol or fusel oil [PMID 10989420]. Fusel alcohols are important flavor and aroma compounds in yeast-fermented food products and beverages (as reported in [PMID 9546164].

Each of the three steps in branched-chain amino acid degradation can be catalyzed by more than one isozyme; which enzyme is used appears to depend on the amino acid, the carbon source and the stage of growth of the culture [PMID 12499363]. In leucine degradation, Thi3p is believed to be the major decarboxylase [PMID 12499363].
